E4F1
Type: protein
Organism: Homo sapiens
Identifier: Q66K89
Protein name: Transcription factor E4F1

Curated causal relations that act on it:
HMGA2 (High mobility group protein HMGI-C) down-regulates E4F1 by binding.
  Evidence (PMID 14645522; Homo sapiens): Here we show that hmga2 associates with the e1a-regulated transcriptional repressor p120(e4f), interfering with p120(e4f) binding to the cyclin a promoter